CRP/FNR family transcriptional regulator, reductive dehalogenation system regulator
KEGG ortholog K21558
Symbol: cprK
